L-methionine sulfone + acetyl-CoA = N-acetyl-L-methionine sulfone + CoA + H(+)
Rhea reaction RHEA:47656

Left side:
- L-methionine sulfone [methionine sulfone zwitterion]: CHEBI:87824; formula C5H11NO4S, charge 0; SMILES CS(=O)(=O)CC[C@H]([NH3+])C(=O)[O-]
- acetyl-CoA [acetyl-CoA(4−)]: CHEBI:57288; formula C23H34N7O17P3S, charge -4; SMILES CC(=O)SCCNC(=O)CCNC(=O)[C@H](O)C(C)(C)COP(=O)([O-])OP(=O)([O-])OC[C@H]1O[C@@H](n2cnc3c(N)ncnc32)[C@H](O)[C@@H]1OP(=O)([O-])[O-]
Right side:
- N-acetyl-L-methionine sulfone [N-acetyl-L-methionine sulfone(1−)]: CHEBI:87825; formula C7H12NO5S, charge -1; SMILES CC(=O)N[C@@H](CCS(C)(=O)=O)C(=O)[O-]
- CoA [coenzyme A(4−)]: CHEBI:57287; formula C21H32N7O16P3S, charge -4; SMILES CC(C)(COP(=O)([O-])OP(=O)([O-])OC[C@H]1O[C@@H](n2cnc3c(N)ncnc32)[C@H](O)[C@@H]1OP(=O)([O-])[O-])[C@@H](O)C(=O)NCCC(=O)NCCS
- H(+) [hydron]: CHEBI:15378; formula H, charge 1; SMILES [H+]
Reaction SMILES (left to right): CS(=O)(=O)CC[C@H]([NH3+])C(=O)[O-].CC(=O)SCCNC(=O)CCNC(=O)[C@H](O)C(C)(C)COP(=O)([O-])OP(=O)([O-])OC[C@H]1O[C@@H](N2C=NC3=C2N=CN=C3N)[C@H](O)[C@@H]1OP(=O)([O-])[O-]>>CC(=O)N[C@@H](CCS(C)(=O)=O)C(=O)[O-].CC(C)(COP(=O)([O-])OP(=O)([O-])OC[C@H]1O[C@@H](N2C=NC3=C2N=CN=C3N)[C@H](O)[C@@H]1OP(=O)([O-])[O-])[C@@H](O)C(=O)NCCC(=O)NCCS.[H+]
Status: approved, chemically balanced.
Gene Ontology function: GO:0140085 L-amino-acid N-acetyltransferase activity
Specific form of: an L-alpha-amino acid + acetyl-CoA = an N-acetyl-L-alpha-amino acid + CoA + H(+) (RHEA:83863)

Enzymes curated in Swiss-Prot (4 proteins, 4 organisms):
- Escherichia coli (strain K12): mnaT, L-amino acid N-acyltransferase MnaT (P76112; experimental)
- Pseudomonas paraeruginosa (strain DSM 24068 / PA7) (Pseudomonas aeruginosa (strain PA7)): PSPA7_5587, L-methionine sulfoximine/L-methionine sulfone acetyltransferase (A6VCX3; experimental; PMID:17253769)
- Salmonella typhimurium (strain LT2 / SGSC1412 / ATCC 700720): yncA, L-methionine sulfoximine/L-methionine sulfone acetyltransferase (Q8ZPD3; experimental; PMID:25368301)
- Pseudomonas aeruginosa (strain ATCC 15692 / DSM 22644 / CIP 104116 / JCM 14847 / LMG 12228 / 1C / PRS 101 / PAO1): pitA, L-methionine sulfoximine/L-methionine sulfone acetyltransferase (Q9HUU7; by similarity)

Literature: PMID:17253769, PMID:27941785, PMID:25368301
